SynGO synapse annotation of Syt1
GO-CAM causal activity model. Organism: Rattus norvegicus.
Rationale: Figure 1D: Quantitative analysis of synaptotagmin 1 immunogold labeling over presynaptic terminal cytoplasm at synapses in the hippocampus of synaptotagmin 1 KO and WT mice. Figure 2A: Ultrastructural examination by immunogold EM show SYT1 localization to the presynaptic cytosol, presynaptic active zone, PSD, postsynaptic cytosol and the postsynaptic membrane (quantified in figure 3) Figure 2B: Ultrastructural examination by immunogold EM shows association of SYT1 to postsynaptic vesicles. Figure 2D-I: confirmation of postsynaptic localization of SYT1 with IF on dissociated hippocampal culture, co-staining with PSD95.. Experimental description: From M&M: "Anti-synaptotagmin 1 was raised in rabbit and used at for electron microscopy, light microscopy and immunofluorescence. Anti-synaptotagmin 1 (Millipore, MA, Cat#AB5600) was used for EM." Antibody specificity control shown in Figure 1.
Gene products: Syt1

Annotated activities:
1. activity of Syt1 [cell-based assay, electron microscopy, immunodetection assay, microscopy: PMID 28686803]
   occurs in: postsynaptic membrane (part of hippocampal formation) [PMID 28686803]